Reaction: G10523 + H2O <=> L-Fucose + Methyl beta-D-galactoside
KEGG reaction R06118

## Equation
G10523 + H2O <=> L-Fucose + Methyl beta-D-galactoside

## Compounds
- H2O (C00001, H2O)
- L-Fucose (C01019, C6H12O5)
- Methyl beta-D-galactoside (C03619, C7H14O6)

## Enzymes
- 1,2-alpha-L-fucosidase (EC 3.2.1.63)

## Comment
- Same as: R04270
